GnRH secretion
KEGG reference pathway map04929
Class: Organismal Systems > Endocrine system

Hypothalamic gonadotropin-releasing hormone (GnRH) neurons are key regulators of reproduction. They release GnRH into the portal circulation. In turn, GnRH stimulates the pituitary gland to secrete follicle-stimulating hormone and luteinizing hormone (LH) to regulate gonadal functions. Gonadal steroids provide feedback to regulate GnRH release. GnRH neurons express the kisspeptin receptor, GPR 54, and kisspeptins potently stimulate the release of GnRH by depolarising and inducing sustained action potential firing in GnRH neurons. It is also demonstrated that Kisspeptin-GPR54 system positively regulates the GnRH expression  with a time course consistent with activation of Akt and MAP kinase signaling pathways.

Interactions and regulation
- CACNA1G/CACNA1H/CACNA1I is linked to TRPC1/TRPC4/TRPC5 (relation type not given).
- GABBR is linked to KCNJ11 group (KCNJ11, KCNJ3, KCNJ6, KCNJ9, KCNJ5) (relation type not given).
- Estradiol-17beta is linked to KISS1 (relation type not given).
- KISS1 is linked to KISS1R (relation type not given).
- KISS1R is linked to GNAQ/GNA11, PIK3R1_2_3/PIK3CA_B_D and ARRB (relation type not given).
- GNAQ/GNA11 is linked to PLCB (relation type not given).
- PLCB is linked to Diacylglycerol and D-myo-Inositol 1,4,5-trisphosphate (relation type not given).
- Diacylglycerol is linked to PRKCA/PRKCB/PRKCG, TRPC1/TRPC4/TRPC5 and KCNJ11 group (relation type not given).
- PRKCA/PRKCB/PRKCG is linked to HRAS/KRAS/NRAS and KCNN1 group (KCNN1, KCNN2, KCNN3, KCNN4) (relation type not given).
- HRAS/KRAS/NRAS is linked to RAF1 (relation type not given).
- RAF1 is linked to MAP2K1/MAP2K2 (relation type not given).
- MAP2K1/MAP2K2 is linked to ERK (relation type not given).
- ERK is linked to GNRH (relation type not given).
- D-myo-Inositol 1,4,5-trisphosphate is linked to ITPR1/ITPR2/ITPR3 (relation type not given).
- ITPR1/ITPR2/ITPR3 is linked to Calcium cation (relation type not given).
- Calcium cation is linked to PRKCA/PRKCB/PRKCG (relation type not given).
- ARRB is linked to ERK (relation type not given).
- PIK3R1_2_3/PIK3CA_B_D is linked to AKT (relation type not given).
- AKT is linked to GNRH (relation type not given).
- Testosterone is linked to KISS1 (relation type not given).
- Estradiol-17beta is linked to ESR2 and GPER1 (relation type not given).
- ESR2 is linked to CACNA1G, CACNA1H and CACNA1I (relation type not given).

Orthologs on the map
- phosphatidylinositol-4,5-bisphosphate 3-kinase catalytic subunit alpha/beta/delta (PIK3CA_B_D, K00922) [EC 2.7.1.153]: human PIK3CA, PIK3CB, PIK3CD, PIK3CG
- phosphoinositide-3-kinase regulatory subunit alpha/beta/delta (PIK3R1_2_3, K02649): human P3R3URF-PIK3R3, PIK3R5, PIK3R1, PIK3R2, PIK3R3
- classical protein kinase C alpha type (PRKCA, K02677) [EC 2.7.11.13]: human PRKCA, PRKCB, PRKCG; budding yeast PKC1
- GTPase HRas (HRAS, K02833): human HRAS
- G-protein coupled estrogen receptor 1 (GPER1, GPR30, K04246): human GPER1
- RAF proto-oncogene serine/threonine-protein kinase (RAF1, K04366) [EC 2.7.11.1]: human RAF1
- mitogen-activated protein kinase kinase 1 (MAP2K1, MEK1, K04368) [EC 2.7.12.2]: human MAP2K1
- mitogen-activated protein kinase kinase 2 (MAP2K2, MEK2, K04369) [EC 2.7.12.2]: human MAP2K2
- mitogen-activated protein kinase 1/3 (ERK, MAPK1_3, K04371) [EC 2.7.11.24]: human MAPK1, MAPK3; budding yeast FUS3, KSS1
- beta-arrestin (ARRB, K04439): human ARRB1, ARRB2
- RAC serine/threonine-protein kinase (AKT, K04456) [EC 2.7.11.1]: human AKT3, AKT1, AKT2
- gamma-aminobutyric acid type B receptor (GABBR, K04615): human GABBR1, GABBR2
- guanine nucleotide-binding protein G(q) subunit alpha (GNAQ, K04634): human GNAQ
- guanine nucleotide-binding protein subunit alpha-11 (GNA11, K04635): human GNA11
- voltage-dependent calcium channel L type alpha-1C (CACNA1C, CAV1.2, K04850): human CACNA1C
- voltage-dependent calcium channel L type alpha-1D (CACNA1D, CAV1.3, K04851): human CACNA1D
- voltage-dependent calcium channel L type alpha-1F (CACNA1F, CAV1.4, K04853): human CACNA1F
- voltage-dependent calcium channel T type alpha-1G (CACNA1G, CAV3.1, K04854): human CACNA1G
- voltage-dependent calcium channel T type alpha-1H (CACNA1H, CAV3.2, K04855): human CACNA1H
- voltage-dependent calcium channel T type alpha-1I (CACNA1I, CAV3.3, K04856): human CACNA1I
- voltage-dependent calcium channel L type alpha-1S (CACNA1S, CAV1.1, K04857): human CACNA1S
- potassium intermediate/small conductance calcium-activated channel subfamily N member 1 (KCNN1, KCA2.1, K04942): human KCNN1
- potassium intermediate/small conductance calcium-activated channel subfamily N member 2 (KCNN2, KCA2.2, K04943): human KCNN2
- potassium intermediate/small conductance calcium-activated channel subfamily N member 3 (KCNN3, KCA2.3, K04944): human KCNN3
- potassium intermediate/small conductance calcium-activated channel subfamily N member 4 (KCNN4, KCA3.1, K04945): human KCNN4
- hyperpolarization activated cyclic nucleotide-gated potassium channel 1 (HCN1, K04954): human HCN1
- hyperpolarization activated cyclic nucleotide-gated potassium channel 2 (HCN2, K04955): human HCN2
- hyperpolarization activated cyclic nucleotide-gated potassium channel 3 (HCN3, K04956): human HCN3
- inositol 1,4,5-triphosphate receptor type 1 (ITPR1, K04958): human ITPR1
- inositol 1,4,5-triphosphate receptor type 2 (ITPR2, K04959): human ITPR2
- inositol 1,4,5-triphosphate receptor type 3 (ITPR3, K04960): human ITPR3
- transient receptor potential cation channel subfamily C member 1 (TRPC1, K04964): human TRPC1
- transient receptor potential cation channel subfamily C member 4 (TRPC4, K04967): human TRPC4
- transient receptor potential cation channel subfamily C member 5 (TRPC5, K04968): human TRPC5
- potassium inwardly-rectifying channel subfamily J member 3 (KCNJ3, KIR3.1, K04997): human KCNJ3
- potassium inwardly-rectifying channel subfamily J member 5 (KCNJ5, KIR3.4, K04999): human KCNJ5
- potassium inwardly-rectifying channel subfamily J member 6 (KCNJ6, KIR3.2, K05000): human KCNJ6
- potassium inwardly-rectifying channel subfamily J member 9 (KCNJ9, KIR3.3, K05002): human KCNJ9
- potassium inwardly-rectifying channel subfamily J member 11 (KCNJ11, KIR6.2, K05004): human KCNJ11
- gonadotropin-releasing hormone (GNRH, K05252): human GNRH1, GNRH2
- phosphatidylinositol phospholipase C, beta (PLCB, K05858) [EC 3.1.4.11]: human PLCB1, PLCB2, PLCB3, PLCB4
- secreted phosphoprotein 1 (SPP1, BNSP, K06250): human SPP1
- GTPase KRas (KRAS, KRAS2, K07827): human KRAS; budding yeast RAS2, RAS1
- GTPase NRas (NRAS, K07828): human NRAS
- KISS1 receptor (KISS1R, K08374): human KISS1R
- lutropin subunit beta (LHB, K08521): human LHB
- glycoprotein hormones alpha chain (CGA, K08522): human CGA
- estrogen receptor beta (ESR2, NR3A2, K08551): human ESR2
- classical protein kinase C beta type (PRKCB, K19662) [EC 2.7.11.13]: human PRKCB
- classical protein kinase C gamma type (PRKCG, K19663) [EC 2.7.11.13]: human PRKCG
- metastasis-suppressor KiSS-1 (KISS1, K23140): human KISS1

Compounds
- Calcium cation (C00076)
- Diacylglycerol (C00165)
- Potassium cation (C00238)
- 4-Aminobutanoate (C00334)
- Testosterone (C00535)
- Estradiol-17beta (C00951)
- D-myo-Inositol 1,4,5-trisphosphate (C01245)
- Sodium cation (C01330)
- 1-Phosphatidyl-D-myo-inositol 4,5-bisphosphate (C04637)

Network elements (human)
- KISS1-KISS1R-PLCB-PKC signaling pathway (N00869)

Related pathways
- MAPK signaling pathway (map04010)
- Calcium signaling pathway (map04020)
- PI3K-Akt signaling pathway (map04151)
- GnRH signaling pathway (map04912)
- Ovarian steroidogenesis (map04913)
- Estrogen signaling pathway (map04915)

References
- Ronnekleiv OK and Kelly MJ. Kisspeptin excitation of GnRH neurons. Adv Exp Med Biol 784:113-31 (2013) doi:10.1007/978-1-4614-6199-9_6
- Beltramo M et al. Cellular mechanisms and integrative timing of neuroendocrine control of GnRH secretion by kisspeptin. Mol Cell Endocrinol 382:387-399 (2014) doi:10.1016/j.mce.2013.10.015
- Oakley AE et al. Kisspeptin signaling in the brain. Endocr Rev 30:713-43 (2009) doi:10.1210/er.2009-0005
- Pinilla L et al. Kisspeptins and reproduction: physiological roles and regulatory mechanisms. Physiol Rev 92:1235-316 (2012) doi:10.1152/physrev.00037.2010
- d'Anglemont de Tassigny X and Colledge WH. The role of kisspeptin signaling in reproduction. Physiology (Bethesda) 25:207-17 (2010) doi:10.1152/physiol.00009.2010
- Tena-Sempere M. Kisspeptin signaling in the brain: recent developments and future challenges. Mol Cell Endocrinol 314:164-9 (2010) doi:10.1016/j.mce.2009.05.004
- Colledge WH. Kisspeptins and GnRH neuronal signalling. Trends Endocrinol Metab 20:115-21 (2009) doi:10.1016/j.tem.2008.10.005
- Roa J et al. Kisspeptins and the control of gonadotropin secretion in male and female rodents. Peptides 30:57-66 (2009) doi:10.1016/j.peptides.2008.08.009
- Piet R et al. Electrical properties of kisspeptin neurons and their regulation of GnRH neurons. Front Neuroendocrinol 36:15-27 (2015) doi:10.1016/j.yfrne.2014.05.006
- Zhang C et al. Kisspeptin activation of TRPC4 channels in female GnRH neurons requires PIP2 depletion and cSrc kinase activation. Endocrinology 154:2772-83 (2013) doi:10.1210/en.2013-1180
- Ronnekleiv OK et al. Regulation of endogenous conductances in GnRH neurons by estrogens. Brain Res 1364:25-34 (2010) doi:10.1016/j.brainres.2010.08.096
- Ronnekleiv OK et al. Kisspeptin and Gonadotropin-Releasing Hormone Neuronal Excitability: Molecular Mechanisms Driven by 17beta-Estradiol. Neuroendocrinology 102:184-93 (2015) doi:10.1159/000370311
- Zhang XB and Spergel DJ. Kisspeptin inhibits high-voltage activated Ca2+ channels in GnRH neurons via multiple Ca2+ influx and release pathways. Neuroendocrinology 96:68-80 (2012) doi:10.1159/000335985
- Novaira HJ et al. Kisspeptin increases GnRH mRNA expression and secretion in GnRH secreting neuronal cell lines. Mol Cell Endocrinol 311:126-34 (2009) doi:10.1016/j.mce.2009.06.011
- Glanowska KM and Moenter SM. Differential regulation of GnRH secretion in the preoptic area (POA) and the median eminence (ME) in male mice. Endocrinology 156:231-41 (2015) doi:10.1210/en.2014-1458
- Szereszewski JM et al. GPR54 regulates ERK1/2 activity and hypothalamic gene expression in a Galpha(q/11) and beta-arrestin-dependent manner. PLoS One 5:e12964 (2010) doi:10.1371/journal.pone.0012964
- Zhang C et al. 17Beta-estradiol regulation of T-type calcium channels in gonadotropin-releasing hormone neurons. J Neurosci 29:10552-62 (2009) doi:10.1523/JNEUROSCI.2962-09.2009
- Terasaka T et al. Mutual interaction of kisspeptin, estrogen and bone morphogenetic protein-4 activity in GnRH regulation by GT1-7 cells. Mol Cell Endocrinol 381:8-15 (2013) doi:10.1016/j.mce.2013.07.009
- Radovick S et al. Estrogenic regulation of the GnRH neuron. Front Endocrinol (Lausanne) 3:52 (2012) doi:10.3389/fendo.2012.00052
- Dungan HM et al. Minireview: kisspeptin neurons as central processors in the regulation of gonadotropin-releasing hormone secretion. Endocrinology 147:1154-8 (2006) doi:10.1210/en.2005-1282
- Kato M et al. The SK channel blocker apamin inhibits slow afterhyperpolarization currents in rat gonadotropin-releasing hormone neurones. J Physiol 574:431-42 (2006) doi:10.1113/jphysiol.2006.110155
- Zhang C et al. Kisspeptin inhibits a slow afterhyperpolarization current via protein kinase C and reduces spike frequency adaptation in GnRH neurons. Am J Physiol Endocrinol Metab 304:E1237-44 (2013) doi:10.1152/ajpendo.00058.2013
- PubMed ids linked to this entry: 16373418, 16627563, 18793689, 19097915, 19464345, 19576263, 19710308, 19770291, 20699467, 20816765, 20886089, 22343183, 22654870, 22811428, 23548613, 23550004, 23744639, 23880664, 24145132, 24907402, 25314270, 25612870
